PTGDR: innate immunity interactions
Curated in InnateDB. Organism: Homo sapiens.

- PTGDR physically associates with PTGDR2 (physical association). coimmunoprecipitation, epithelial cell, embryonic kidney cell line, PMID 22442685